Function, Regulation, and Pathophysiological Relevance of the POT Superfamily, Specifically PepT1 in Inflammatory Bowel Disease
Function, Regulation, and Pathophysiological Relevance of the POT Superfamily, Specifically PepT1 in Inflammatory Bowel Disease. Emilie Viennois, et al. Compr Physiol. ;8(2):731-760. PMC7188079, F5

The transporter activity of PepT1 is driven by the electrochemical proton gradient established by the apical Na+/H+ antiporter for the pH balance from the peptide-transport-induced intracellular acid load (center cell). This mechanism depends on the basolateral Na+/K+ ATPase (right cell). The uptake of di- and tripeptides will occur rapidly and they will be hydrolyzed in the cytosol, free amino acids will be released into the blood stream by different amino acid transporters located in the basolateral membrane. PepT1 transport of bacterial di- and tripeptides in the lumen, such as N-formylmethionyl-leucyl-phenylalanine (fMLP), muramyl dipeptide (MDP), and L-Ala-γ-D-Glu-meso-diaminopimelic acid (tri-DAP), into the intestinal epithelial cells (left cell). Due to the accumulation of bacterial di- and tripeptides, the NFkB pathway is stimulated leading to the activation of proinflammatory cytokines. Di- and tripeptides are common substrates cotransported with protons by PepT1.
